Possible Homo sapiens genes, matched automatically to the figure's text: QPRT, NMNAT1

Caption: Adapted from in ref [] (A. A.-B. Badawy. Kynurenine pathway of tryptophan metabolism: regulatory and functional aspects. Int J Tryptophan Res. 10, 1-20, 2017 doi: 10.1177/1178646917691938.
Paper: Tryptophan Metabolism: A Versatile Area Providing Multiple Targets for Pharmacological Intervention. Abdulla Abu-Bakr Badawy. Egypt J Basic Clin Pharmacol. 2019;9:10.32527/2019/101415. PMC6520243, F5
Pathway figure: Tryptophan Metabolism: A Versatile Area Providing Multiple Targets for Pharmacological Intervention
